PCDHA7 (protocadherin alpha 7)
Signalling relations curated in SPIKE. Organism: Homo sapiens.

Interacts with: ABL1 [PMID 17474147]; MTTP [PMID 17474147]; CRK [PMID 17474147]; AHSA1 [PMID 17474147]